aparatoxin intermediate-[non-ribosomal peptide synthase AprH] (cpd48611) in ModelSEED biochemistry

formula C30H53N4O11PR2S2, charge 0; SMILES *[NH2+][C@@H](COP(=O)([O-])OCC(C)(C)[C@@H](O)C(=O)NCCC(=O)NCCSC(=O)C1CSC([C@@H](C)[C@@H](O)C[C@H](C)C[C@H](O)C(C)(C)C)=N1)C(*)=O

MetaCyc Apratoxin-Intermediate-AprH

Formed in:
- (2S,3S,5S,7S)-3,7-dihydroxy-2,5,8,8-tetramethylnonanoyl-[ACP domain within AprG PKS] + L-cysteinyl-[non-ribosomal peptide synthase AprH] <=> H2O + H+ + a holo ACP domain within [AprG PKS] + aparatoxin intermediate-[non-ribosomal peptide synthase AprH] (rxn58195)
Consumed in:
- NADPH + S-Adenosyl-L-methionine + H+ + Malonyl-CoA + a holo ACP domain within [AprI PKS] + aparatoxin intermediate-[non-ribosomal peptide synthase AprH] <=> H2O + NADP + CoA + CO2 + S-Adenosyl-homocysteine + apratoxin intermediate-[AprI PKS] + a holo-[non-ribosomal peptide synthase AprH] (rxn57579)